# SOX11 (SRY-box transcription factor 11)

Organism: Homo sapiens
Source: PhosphoSitePlus regulatory sites

Modified sites with a known effect (1):
- K91 sumoylation: GKRWKMLkDSEKIPF | function: sumoylation | process: cell growth, induced | note: in vitro and in vivo K91A mutant induces RGC (retinal ganglion cell) cell death and optic nerve regeneration | PMID 33441400

Protein type: DNA-binding; Transcription factor
UniProt: P35716
